Variant: PAK2 mutation
KEGG variant 5062v1, Homo sapiens
Type: Loss of function
Gene: PAK2  p21 (RAC1) activated kinase 2

## Variations
  mutations; OmimVar: 605022

## Networks
  IgSF CAM signaling (nt06546)

## Diseases
  Knobloch syndrome (H02074)

## References
  Antonarakis SE et al. Dominant monoallelic variant in the PAK2 gene causes Knobloch syndrome type 2. Hum Mol Genet 31:1-9 (2021) PMID:33693784
